Drug: Obeticholic acid (JAN/USAN/INN)
KEGG drug D09360
Also called: Ocaliva (TN)

## Properties
  Formula: C26H44O4
  Exact mass: 420.3240
  Mol weight: 420.62

## Efficacy
  Choleretic

## Diseases
  Primary biliary cholangitis

## Targets
  NR1H4 (FXR)

## Pathways of the targets
  Bile secretion (hsa04976)

## Class
  Gastrointestinal agent
  DG01956  Bile acid preparation

## Classification
  Anatomical Therapeutic Chemical (ATC) classification > A ALIMENTARY TRACT AND METABOLISM > A05 BILE AND LIVER THERAPY > A05A BILE THERAPY > A05AA Bile acids and derivatives > A05AA04 Obeticholic acid
  USP drug classification > Genetic, Enzyme, or Protein Disorder: Replacement, Modifiers, Treatment > Obeticholic Acid
  Drug groups > Gastrointestinal agent > DG01956  Bile acid preparation
  Target-based classification of drugs > Nuclear receptors > Thyroid hormone like receptors > Liver X receptor like receptor > NR1H4 (FXR)
  New drug approvals in the USA [br08319.html] > New molecular entities and new therapeutic biological products
  New drug approvals in Europe [br08329.html] > European public assessment reports (EPAR) authorised medicine
  New drug approvals in the USA, Europe and Japan [br08328.html] > Approval dates by FDA, EMA and PMDA

## Comment
  semi-synthetic bile acid derivative
  Treatment of primary biliary cirrhosis
  Same as: C15636
  ATC code: A05AA04

## Cross-references
  CAS: 459789-99-2
  PubChem: 96026040
  ChEBI: 43602
  PDB-CCD: CHC[PDBj]
  LigandBox: D09360
